One subsystem of OptFlux repository model iWV1314, a genome-scale metabolic model of an organism that the file does not name: 12 reactions and 8 genes.

reaction | equation | compartment | EC | gene rule | PMID
Chorismate pyruvate lyase | chorismate_C10H10O6 → pyruvate_C3H4O3 + 4-hydroxybenzoate_C7H6O3 | cytosol | 4.1.3.- | - | -
4-hydroxybenzoate octaprenyltransferase | 4-hydroxybenzoate_C7H6O3 + octaprenyl diphosphate_C40H68O7P2 → diphosphate_H4O7P2 + 4-hydroxy-3-octaprenylbenzoate_C47H70O3 | cytosol | 2.5.1.- | AO090023001001 | -
3-octaprenyl-4-hydroxybenzoate carboxy-lyase | 4-hydroxy-3-octaprenylbenzoate_C47H70O3 → 2-octaprenylphenol_C46H70O + CO2_CO2 | cytosol | 4.1.1.- | AO090003000424 | -
2-octaprenylphenol hydroxylase | oxygen + 2-octaprenylphenol_C46H70O → 6-hydroxy-2-octaprenylphenol_C46H70O2 | cytosol | 1.13.14.- | - | -
3-demethylubiquinone-9 3-O-methyltransferase | 6-hydroxy-2-octaprenylphenol_C46H70O2 + S-adenosyl-L-methionine_C15H22N6O5S → 6-methoxy-2-octaprenylphenol_C47H72O2 + S-adenosyl-L-homocysteine_C14H20N6O5S | cytosol | 2.1.1.64 | - | -
3-octaprenyl-4-hydroxybenzoate carboxy-lyase | 4-hydroxy-3-octaprenylbenzoate_C47H70O3 → 2-octaprenylphenol_C46H70O + CO2_CO2 | cytosol | 4.1.1.- | AO090001000093 | -
3-octaprenyl-4-hydroxybenzoate carboxy-lyase | 4-hydroxy-3-octaprenylbenzoate_C47H70O3 → 2-octaprenylphenol_C46H70O + CO2_CO2 | cytosol | 4.1.1.- | AO090003000423 | -
P-hydroxybenzoate hydroxylase | oxygen + 4-hydroxybenzoate_C7H6O3 + NADPH_C21H30N7O17P3 → 3,4-dihydroxybenzoate_C7H6O4 + H2O_H2O + NADP(+)_C21H28N7O17P3 | cytosol | 1.14.13.2 | ZY080692 | -
2-octaprenyl-6-methoxyphenol hydroxylase | 6-methoxy-2-octaprenylphenol_C47H72O2 + oxygen → 6-methoxy-2-octaprenyl-1,4-benzoquinone_C47H70O3 | mitochondria | 1.14.13.- | AO090009000294 | -
Ubiquinone biosynthesis methlytransferase | S-adenosyl-L-methionine_C15H22N6O5S + 6-methoxy-2-octaprenyl-1,4-benzoquinone_C47H70O3 → S-adenosyl-L-homocysteine_C14H20N6O5S + 3-methyl-6-methoxy-2-octaprenyl-1,4-benzoquinone_C48H72O3 | mitochondria | 2.1.1.- | AO090001000559 | -
2-octaprenyl-3-methyl-6-methoxy-1,4-benzoquinone hydroxylase | oxygen + 3-methyl-6-methoxy-2-octaprenyl-1,4-benzoquinone_C48H72O3 → 3-demethylubiquinone-8 | mitochondria | 1.14.13.- | AO090011000456 | -
3-demethylubiquinone-9 3-O-methyltransferase | S-adenosyl-L-methionine_C15H22N6O5S + 3-demethylubiquinone-8 → ubiquinone + S-adenosyl-L-homocysteine_C14H20N6O5S | mitochondria | 2.1.1.64 | - | -

Subsystem: Ubiquinone biosynthesis